# FMNH2:NADP+ oxidoreductase
KEGG reaction R05706

[Equation]
Reduced FMN + NADP+ <=> FMN + NADPH + H+

[Compounds]
  NADPH (C00005, C21H30N7O17P3)
  NADP+ (C00006, C21H29N7O17P3)
  FMN (C00061, C17H21N4O9P)
  H+ (C00080, H)
  Reduced FMN (C01847, C17H23N4O9P)

[Substrate-product pairs]
  NADPH / NADP+ (RC00001)
  FMN / Reduced FMN (RC00126)

[Pathways]
  Riboflavin metabolism (map00740)
  Metabolic pathways (map01100)
  Biosynthesis of cofactors (map01240)

[Enzymes]
  FMN reductase (NADPH) (EC 1.5.1.38)
  FMN reductase [NAD(P)H] (EC 1.5.1.39)
  (EC 1.5.1.-)

[Orthologs]
  FMN reductase (ssuE, msuE, K00299): E. coli ssuE
  NAD(P)H:FMN oxidoreductase (btrV, btrU, K13562)
  FMN reductase (NADPH) (nfrA1, K19285)
  FMN reductase [NAD(P)H] (nfrA2, K19286)

[Comment]
  see R05705 (NADH)

[Cross-references]
  RHEA: 21627
